Possible Mus musculus genes, matched automatically to the figure's text: Jak2, Stat3, oh

Caption: Schematic mechanism of periplocymarin (PM) in the treatment of pathological cardiac hypertrophy
Paper: Periplocymarin alleviates pathological cardiac hypertrophy via inhibiting the JAK2/STAT3 signalling pathway. Cai‐lian Fan, et al. J Cell Mol Med. 2022 May;26(9):2607-2619. PMC9077305, F6
Pathway figure: Periplocymarin alleviates pathological cardiac hypertrophy via inhibiting the JAK2/STAT3 signalling pathway
